PAPLN
Organism: Homo sapiens
Identifier: O95428
Protein name: Papilin

Regulation collected from pathway and interaction resources:
- AR (Androgen receptor) regulates transcription of PAPLN [HTRIdb; PMID 20610535]

Intercellular roles and location: ecm, extracellular, intracellular, secreted, secreted enzyme, secreted peptidase